MNXR161814: Phospholipid: diacylglycerol acyltransferase (18:1(9Z)/16:1(9Z)/16:1(9Z))

Reaction: Phosphatidylethanolamine(18:0/16:1(9Z)) (MNXM1093868) + 1,2-Diacyl-sn-glycerol (1-(9Z)-octadecenoyl,2-(9Z)-hexadecenoyl, 18:1(9Z)/16:1(9Z)) (MNXM147343) = Triacylglycerol (18:1(9Z)/16:1(9Z)/16:1(9Z)) (MNXM1094216) + 1-octadecanoyl-sn-glycero-3-phosphoethanolamine (MNXM722840)
Not balanced or not checked.
Compounds:
- Phosphatidylethanolamine(18:0/16:1(9Z)) (MNXM1093868; biggM:pe1801619Z)
- 1,2-Diacyl-sn-glycerol (1-(9Z)-octadecenoyl,2-(9Z)-hexadecenoyl, 18:1(9Z)/16:1(9Z)) (MNXM147343; biggM:12dgr1819Z1619Z)
- Triacylglycerol (18:1(9Z)/16:1(9Z)/16:1(9Z)) (MNXM1094216; biggM:tag1819Z1619Z1619Z)
- 1-octadecanoyl-sn-glycero-3-phosphoethanolamine (MNXM722840; chebi:75036), C23H48NO7P, charge 0, SMILES CCCCCCCCCCCCCCCCCC(=O)OC[C@@H](O)COP(=O)([O-])OCC[NH3+]

The same reaction in each source database:
- BiGG PLDAGAT_OLE_HDE_HDE_PE_12_c (Phospholipid: diacylglycerol acyltransferase (18:1(9Z)/16:1(9Z)/16:1(9Z))): 1-Acyl-sn-glycero-3-phosphoethanolamine (n-C18:0) + Triacylglycerol (18:1(9Z)/16:1(9Z)/16:1(9Z)) = 1,2-Diacyl-sn-glycerol (1-(9Z)-octadecenoyl,2-(9Z)-hexadecenoyl, 18:1(9Z)/16:1(9Z)) + Phosphatidylethanolamine(18:0/16:1(9Z))
